1-deoxy-d-xylulose-5-phosphate (DOXP) pathway to biosynthesize isopentenyl diphosphate and dimethylallyl diphosphate in Apicomplexan parasites
PMC6660996
